Pathway figure: Summary of the interactions identified in this work between Dmrt5 and the secreted ligands and Wnt/Bmp regulated graded transcription factors expressed during early patterning of the cerebral cortex
Paper: The Doublesex Homolog Dmrt5 is Required for the Development of the Caudomedial Cerebral Cortex in Mammals. Amandine Saulnier, et al. Cereb Cortex. 2013 Nov;23(11):2552-2567. PMC3792737, Figure 9
Text mining of the figure suggests these Homo sapiens genes: GLI3, PAX6, EMX2, LHX2, CUX2, NFIB

Caption: Summary of the interactions identified in this work between Dmrt5 and the secreted ligands and Wnt/Bmp regulated graded transcription factors expressed during early patterning of the cerebral cortex. Wnt and Gli3 control Dmrt5 expression. Direct or indirect action of Gli3 on Dmrt5, through regulation of the Wnt signaling pathway, is indicated by dashed lines. Dmrt5 in turn is required for Wnt and Bmp expression in the dorsal midline signaling center. In the absence of Dmrt5, this feedback loop is not maintained, which is likely responsible for the downregulation of Wnt target genes. Pax6 is upregulated in Dmrt5 mutants, presumably through its negative regulation by Wnts and Emx2.
